Organism: Homo sapiens

Causal relations, from stimulus to outcome:
- EGF (Pro-epidermal growth factor) up-regulates the activity of EGFR by binding.
  Evidence (PMID 12297050; Homo sapiens): Epidermal growth factor (egf) regulates cell proliferation and differentiation by binding to the egf receptor (egfr) extracellular region, comprising domains i-iv, with the resultant dimerization of the receptor tyrosine kinase.
- EGF up-regulates EGFR by binding.
  Evidence (PMID 12648462; Homo sapiens): The mammalian ligands that bind the egf receptor (egfr [her1, erb-b1]) include egf, transforming growth factor- (tgf), heparin-binding egf-like growth factor (hb-egf), amphiregulin (ar), betacellulin (btc), epiregulin (epr), and epigen
- NF1 (Neurofibromin) down-regulates the activity of HRAS as a GTPase-activating protein.
  Evidence (PMID 24431436; Homo sapiens, neuron): Nf1encodes neurofibromin, a protein with multiple functions including ras inactivation (ras gtpase-activating protein or rasgap) and adenylyl cyclase (ac) activation
- NF1 down-regulates the activity of HRAS.
  Evidence (PMID 19777070; Homo sapiens): NF1 negatively regulates Ras as an exchangefactor converting Ras-GTP to Ras-GDP by its GTPase-activating (Ras-GAP) domain.
- NF1 down-regulates the activity of KRAS by binding.
  Evidence (PMID 32697994; Homo sapiens, HEK-293 cell): Sprouty-related, EVH1 domain-containing (SPRED) proteins negatively regulate RAS/mitogen-activated protein kinase (MAPK) signaling following growth factor stimulation. This inhibition of RAS is thought to occur primarily through SPRED1 binding and recruitment of neurofibromin, a RasGAP, to the plasma membrane. Here, we report the structure of neurofibromin (GTPase-activating protein [GAP]-related domain) complexed with SPRED1 (EVH1 domain) and KRAS. The structure provides insight into how the membrane targeting of neurofibromin by SPRED1 allows simultaneous interaction with activated KRAS.
- PTEN (Phosphatidylinositol 3,4,5-trisphosphate 3-phosphatase and dual-specificity protein phosphatase PTEN) up-regulates the activity of PTEN by dephosphorylation at Thr382 (DHYRYSDtTDSDPEN), Ser380 (EPDHYRYsDTTDSDP), Thr383 (HYRYSDTtDSDPENE).
  Evidence (PMID 22413754; Homo sapiens): Overall, our results suggest that PTEN autodephosphorylation may be a critical event in this process; thus a major protein substrate for PTEN may be PTEN itself. Various studies have demonstrated that PTEN is itself a phosphoprotein, and that the major sites of phosphorylation are found in an acidic stretch (DHYRYSDTTDSDPENE) near the C-terminus [1]. This prompted us to consider whether PTEN may autodephosphorylate these sites
- PTEN down-regulates the activity of CREB1 by dephosphorylation at Ser119 (EILSRRPsYRKILND).
  Evidence (PMID 21385900; Mus musculus, MEF cell): Our study demonstrates that PTEN can dephosphorylate CREB at Ser133 and that PTEN protein phosphatase activity is required for CREB dephosphoryation. Moreover, we use both in vitro and in vivo experiments to show PTEN can dephosphorylate CREB in a phosphatase-dependent manner, suggesting that CREB is a substrate of PTEN nuclear phosphatase. Loss of Pten results in an elevated RNA level of multiple CREB transcriptional targets and increased cell proliferation, which can be reversed by a nonphosphorylatable CREB mutant or knockdown of CREB. These data reveal a mechanism for PTEN modulation of CREB-mediated gene transcription and cell growth.
- PTEN down-regulates the activity of AKT (protein family) (indirect).
  Evidence (PMID 19903340; Homo sapiens, DU-145 cell): PTEN-mediated suppression of the PI3K/AKT pathway is well established, accumulating evidence suggests that nuclear PTEN also plays a critical role in tumor suppression
  Evidence (PMID 20596030; Homo sapiens, leukemia cell): Exposure of eol-1r cells to imatinib failed to dephosphorylate akt, erk and stat5, although pdgfralpha was effectively inactivated. The forced expression of pten negatively regulated these signal pathways and sensitized eol-1r cells to imatinib.
- PTEN down-regulates the activity of PIK3CA (indirect).
  Evidence (PMID 18794881; Homo sapiens): The pten tumour suppressor is a lipid and protein phosphatase that inhibits phosphoinositide 3-kinase (pi3k)-dependent by dephosphorylating phosphatidylinositol 3,4,5-trisphosphate (ptdinsp(3)).
- PTEN down-regulates the quantity of PIP3 (small molecule) by chemical modification.
  Evidence (PMID 11875759; Homo sapiens): PTEN dephosphorylates PI3P, lowering its cellular levels and resulting in the down-regulation of AKT.
- PIP3 (small molecule) up-regulates the activity of AKT (protein family) by relocalization.
  Evidence (PMID 23633519; Homo sapiens, prostate gland cancer cell): Akt is a serine-threonine protein kinase that plays important roles in cell growth, proliferation and apoptosis. It is activated after binding to phosphatidylinositol phosphates pips) with phosphate groups at positions 3,4 and 3,4,5 on the inositol ring.
  Evidence (PMID 23119004; Homo sapiens): Binding of IGF to IGF-1R activates PI3K to generate PIP3 which in turn recruits and activates proteins that contain a pleckstrin homology ph) domain, including AKT and PDK1.
- PIP3 (small molecule) up-regulates AKT (protein family) by relocalization.
  Evidence (PMID 8645147; Rattus norvegicus): Activated hyperphosphorylated Akt-1 bound to Ptd Ins(3,4,5)P3 -containing vesicles in a similar manner to the inactive dephosphorylated enzyme
- PIP3 (small molecule) up-regulates the activity of PDPK1 by chemical activation.
  Evidence (PMID 9094314; in vitro): We tested the kinase in the presence of several inositol phospholipids and found that only low micromolar concentrations of the D enantiomers of either phosphatidylinositol 3,4,5-triphosphate (PtdIns(3,4,5)P3) or PtdIns(3,4)P2 were effective in potently activating the kinase, which has been named PtdIns(3,4,5)P3-dependent protein kinase-1 (PDK1)
  Evidence (PMID 19951971; Homo sapiens): PIP3 recruits PDK1 and AKT to the plasma membrane, where PDK1 phosphorylates AKT on Thr308 in the activation loop of the kinase domain.
- PIP3 (small molecule) up-regulates the activity of PDPK1 by relocalization.
  Evidence (PMID 21798082; Homo sapiens): Pip3 acts in turn as a docking site for two kinases, phosphoinositide-dependent kinase 1 (PDK1) and AKT, and the subsequent phosphorylation of AKT at serine 308 by PDK1, leading to AKT activation.
  Evidence (PMID 9637919; Chlorocebus aethiops): In response to PDGF, binding of ptdlns (3,4,5)p3 and/or ptdlns(3,4)p2 to the PH domain of PDK-1 causes its translocation to the plasma membrane where it co-localises with PKB, significantly contributing to the scale of PKB activation.
- EGFR (Epidermal growth factor receptor) up-regulates the activity of EGFR by phosphorylation at Tyr1092 (TFLPVPEyINQSVPK), Tyr1069 (EDSFLQRySSDPTGA), Tyr1016 (DVVDADEyLIPQQGF), Tyr1110 (GSVQNPVyHNQPLNP), Tyr1172 (ISLDNPDyQQDFFPK), Tyr1197 (STAENAEyLRVAPQS), Tyr869 (LGAEEKEyHAEGGKV).
  Evidence (PMID 16122376; Mus musculus, 32D cell; Dimerization mediated by a beta hairpin, which protudes from the S1 domains of each ligand bound monomer): EGFR possesses three major and two minor tyrosine autophosphorylation sites located at Y1068, Y1148, Y1173, and at Y992 and Y1086 respectively. In addition, EGFR Y1114 is preceded by glutamic acid (Figure 1), which should be preferred by the EGFR kinase as indicated in previous work
  Evidence (PMID 10653583; Homo sapiens, HeLa cell; Dimerization mediated by a beta hairpin, which protudes from the S1 domains of each ligand bound monomer): After binding of epidermal growth factor (EGF), the EGF receptor (EGFR) becomes autophosphorylated via tyrosine.
  Evidence (PMID 10635327; Homo sapiens): Initially, an autophosphorylation reaction creates docking sites for several signaling proteins, including a Cbl binding site at tyrosine 1045 of EGFR.
- EGFR up-regulates the activity of GRB2 by binding.
  Evidence (PMID 24697349; Homo sapiens): Adaptor protein Grb2 binds phosphotyrosines in the epidermal growth factor (EGF) receptor (EGFR) and thereby links receptor activation to intracellular signaling cascades.
  Evidence (PMID 16729043; in vitro, HeLa cell): We determined interaction partners to all cytosolic tyrosine residues of the four members of the ErbB-receptor family in an unbiased fashion by quantitative proteomics using pull-down experiments with pairs of phosphorylated and nonphosphorylated synthetic peptides. Each receptor had characteristic preferences for interacting proteins and most interaction partners had multiple binding sites on each receptor. EGFR and ErbB4 had several docking sites for Grb2, while ErbB3 was characterized by six binding sites for PI3K.
  Evidence (PMID 7518560; Mus musculus, NIH-3T3 cell): Erbb1 recruites grb2 through sh2 domain;from these studies, we concluded that grb2 binds directly to the egfr at y-1068, to a lesser extent at y-1086, and indirectly at y-1173. Egfr has six binding sites for the adapter protein grb2, and erbb4 has five, each with different binding strength several tyrosine-based motifs recruit a number of signal transducers to the phosphorylated form of erbb1 such as the adaptor proteins growth-factor-receptor bound-2 (grb2) and src-homology-2-containing (shc).
- EGFR up-regulates CBL by relocalization.
  Evidence (PMID 11823423; Homo sapiens; Cbl binds directly to Tyr1045 receptors): Consistent with a negative role for c-Cbl, here we report that defective Tyr1045 of EGFR, an inducible c-Cbl docking site, enhances the mitogenic response to EGF
  Evidence (PMID 16829981; Homo sapiens; Cbl binds directly to Tyr1045 receptors): Likewise, cbl is recruited to erbb1 either directly (tyr1045), or indirectly, trough grb2
- EGFR acts, with unknown effect, on RASA1 by phosphorylation at Tyr460 (TVDGKEIyNTIRRKT).
  Evidence (PMID 1850098; Homo sapiens): We conclude that tyr-460 is a site of gap tyrosine phosphorylation by the egf receptor in vitro and likely in vivo. Gap tyr-460 is located immediately c terminal to the second gap sh2 domain, suggesting that its phosphorylation might have a role in regulating protein-protein interactions.
- EGFR up-regulates PIK3R1 by binding.
  Evidence (PMID 26918608; Homo sapiens, MCF-7 cell, breast cancer cell): p85alpha promotes nucleolin transcription and subsequently enhances EGFR mRNA stability and EGF-induced malignant cellular transformation.
  Evidence (PMID 14967450; Homo sapiens): The egf-r coimmunoprecipitated with p85 alpha
- EGFR up-regulates the activity of CBL by phosphorylation at Tyr371 (TQEQYELyCEMGSTF).
  Evidence (PMID 29920512; Homo sapiens): As activated EGFR induces phosphorylation (on tyrosine 371) and activation of Cbl (reaction 19) , which eventually leads to EGFR degradation, EGFR and Cbl are connected via a negative feedback. As activated EGFR induces phosphorylation (on tyrosine 371) and activation of Cbl (reaction 19) [ xref ], which eventually leads to EGFR degradation, EGFR and Cbl are connected via a negative feedback.
- EGFR acts, with unknown effect, on GRB2 by phosphorylation at Tyr209 (TGMFPRNyVTPVNRN).
  Evidence (PMID 11726515; Homo sapiens, A-431 cell): Phosphorylation of grb2 by bcr/abl or egf receptor reduced its sh3-dependent binding to sos in vivo, but not its sh2-dependent binding to bcr/abl. Tyr209 within the c-terminal sh3 domain of grb2 was identified as one of the tyrosine phosphorylation sites
- HRAS (GTPase HRas) up-regulates PIK3CA by binding.
  Evidence (PMID 8052307; Homo sapiens): In vivo, dominant negative ras mutant n17 inhibits growth factor induced production of 3' phosphorylated phosphoinositides in pc12 cells, and transfection of ras, but not raf, into cos cells results in a large elevation in the level of these lipids. Grb2 binds and activates sos, which then activates ras, and this activates p110 independently of p85. it was also described that ras interacts with pi3k in a direct manner. lysine residue 227 is essential for the interaction of ras with pi3k
- HRAS up-regulates the activity of PIK3CA by binding.
  Evidence (PMID 8052307; Chlorocebus aethiops, COS cell): In vivo, dominant negative ras mutant n17 inhibits growth factor induced production of 3' phosphorylated phosphoinositides in pc12 cells, and transfection of ras, but not raf, into cos cells results in a large elevation in the level of these lipids. Grb2 binds and activates sos, which then activates ras, and this activates p110 independently of p85. it was also described that ras interacts with pi3k in a direct manner. lysine residue 227 is essential for the interaction of ras with pi3k
- HRAS up-regulates the activity of JUN by phosphorylation at Ser63 (KNSDLLTsPDVGLLK), Ser73 (VGLLKLAsPELERLI).
  Evidence (PMID 12169099; Mus musculus, NIH-3T3 cell): c-Jun was first shown to be phosphorylated in its transactivation domain (Ser-63 and Ser-73) by ERKs and p54-JNK. This is consistent with other studies which show that PD98059 inhibits up-regulation of c-Jun protein in Ras-transformed NIH-3T3 cells
  Evidence (PMID 1749429; Rattus norvegicus, fibroblast): Expression of oncogenic ha-ras augments transactivation by c-jun and stimulates its phosphorylation. Here we describe the mapping of the ha-ras-responsive phosphorylation sites to serines 63 and 73 of c-jun. Site-directed mutagenesis indicates that phosphorylation of these serines is essential for stimulation of c-jun activity and for cooperation with ha-ras in ocogenic transformation.
- HRAS up-regulates BRAF by binding.
  Evidence (PMID 7706312; Mus musculus, NIH-3T3 cell): Association of B-Raf with immobilized Ras occurred independently of prior stimulation of cells with serum, suggesting that primarily the production of GTP-Ras by mitogen stimulation is critical for the formation of B-Raf_GTP-Ras complexes.
  Evidence (PMID 18098337; Homo sapiens): BRAF kinase is a downstream target of KRAS and activates the MAPK pathway.
- HRAS up-regulates the activity of BRAF by binding.
  Evidence (PMID 21779497; Homo sapiens): The raf family of proteins (raf-1, a-raf, and b-raf) is serine/threonine kinases that bind to the effector region of ras-gtp, thus inducing translocation of the protein to the plasma membrane. Once there, raf proteins are activated and phosphorylated by different protein kinases.
- KRAS (GTPase KRas) up-regulates PIK3CA by binding.
  Evidence (PMID 21779497; Homo sapiens): Grb2 binds and activates sos, which then activates ras, and this activates p110 independently of p85./it was also described that ras interacts with pi3k in a direct manner./lysine residue 227 is essential for the interaction of ras with pi3k phosphatidylinositol 3-kinase (pi3k) is one of the main effector pathways of ras, regulating cell growth, cell cycle entry, cell survival, cytoskeleton reorganization, and metabolism.
- KRAS up-regulates the activity of BRAF by binding.
  Evidence (PMID 21779497; Homo sapiens): The raf family of proteins (raf-1, a-raf, and b-raf) is serine/threonine kinases that bind to the effector region of ras-gtp, thus inducing translocation of the protein to the plasma membrane. Once there, raf proteins are activated and phosphorylated by different protein kinases.
- CREB1 (Cyclic AMP-responsive element-binding protein 1) up-regulates Proliferation (phenotype) (indirect).
  Evidence (PMID 20660310; Mus musculus, lung): Beta-catenin/CBP-driven transcription is critical for maintenance of an undifferentiated/proliferative state
- CREB1 up-regulates Survival (phenotype) (indirect).
  Evidence (PMID 20660310; Homo sapiens): beta-catenin/CBP-driven transcription is critical for maintenance of an undifferentiated/proliferative state
- PIK3CA (Phosphatidylinositol 4,5-bisphosphate 3-kinase catalytic subunit alpha isoform) up-regulates the activity of AKT (protein family) (indirect).
  Evidence (PMID 19573809; Homo sapiens, breast cancer cell): However, here we show through phosphoprotein profiling and functional genomic studies that many PIK3CA mutant cancer cell lines and human breast tumors exhibit only minimal AKT activation and a diminished reliance on AKT for anchorage-independent growth
- PIK3CA up-regulates the quantity of PIP3 (small molecule) by chemical modification.
  Evidence (PMID 24647478; Homo sapiens; AKT is a serine-threonine protein kinase that plays important roles in cell growth, proliferation and apoptosis. It is activated after binding to phosphatidylinositol phosphates (PIPs) with phosphate s at positions 3, 4 and 3,4,5 on the inositol ring): Stimulation of tyrosine kinase receptors initiates a signaling cascade that activates pi3k. Activated pi3k uses pip2 to generate pip3, which recruit akt to the plasma membrane through its pleckstrin homology (ph) domain, permitting its activation by pdks.
  Evidence (PMID 24367090; Homo sapiens; AKT is a serine-threonine protein kinase that plays important roles in cell growth, proliferation and apoptosis. It is activated after binding to phosphatidylinositol phosphates (PIPs) with phosphate s at positions 3, 4 and 3,4,5 on the inositol ring): Insulin activation of phosphoinositide 3-kinase (pi3k) signaling regulates glucose homeostasis through the production of phosphatidylinositol 3,4,5-trisphosphate (pip3). The dual-specificity phosphatase and tensin homolog deleted on chromosome 10 (pten) blocks pi3k signaling by dephosphorylating pip3, and is inhibited through its interaction with phosphatidylinositol 3,4,5-trisphosphate-dependent rac exchanger 2
- PIK3CA up-regulates the activity of AKT (protein family) by phosphorylation.
  Evidence (PMID 12167717; Homo sapiens): PKB induction requires phosphorylation of two critical residues, threonine 308 in the activation loop and serine 473 near the carboxyl terminus. Membrane localization of PKB was found to be a primary determinant of serine 473 phosphorylation. PI3K activity was equally important for promoting phosphorylation of serine 473,
- PIK3CA up-regulates Survival (phenotype) (indirect).
  Evidence (PMID 14665640; Chlorocebus aethiops, COS cell): Signal transduction pathways triggered by Tie2 have been extensively examined. Tyr-1101of Tie2 directly associates in a phosphotyrosine (pTyr)-dependent manner with the p85 regulatory subunit of phosphatidylinositol (PI) 3-kinase, which in turn activate PI 3-kinase, leading to cell motility and survival
- PIK3CA up-regulates the activity of PIK3R1 by phosphorylation at Ser608 (ENTEDQYsLVEDDED).
  Evidence (PMID 14729945; in vitro): We find that p110 alpha phosphorylates p85 alpha Ser608 in vivo with significant stoichiometry. However, p110 beta is far less efficient at phosphorylating p85 alpha Ser608, identifying a potential difference in the mechanisms by which these two isoforms are regulated. The p85 alpha Ser608 phosphorylation was increased by treatment with insulin, platelet-derived growth factor, and the phosphatase inhibitor okadaic acid. The functional effects of this phosphorylation are highlighted by mutation of Ser608, which results in reduced lipid kinase activity and reduced association of the p110 alpha catalytic subunit with p85 alpha.
- AKT (protein family: AKT1, AKT2, AKT3) up-regulates the activity of CREB1 by phosphorylation at Ser119 (EILSRRPsYRKILND).
  Evidence (PMID 9829964; Homo sapiens): The nuclear factor CREB stimulates the expression of cellular genes following its protein kinase A-mediated phosphorylation at Ser-133. Ser-133 phosphorylation, in turn, activates target gene expression by promoting recruitment of the co-activator CBP.  When overexpressed in serum-stimulated cells, Akt/PKB potently induced Ser-133 phosphorylation of CREB and promoted recruitment of CBP.
  Evidence (PMID 9829964; Homo sapiens, HEK-293 cell): When overexpressed in serum-stimulated cells, Akt/PKB potently induced Ser-133 phosphorylation of CREB and promoted recruitment of CBP. Correspondingly, Akt/PKB stimulated target gene expression via CREB in a phospho(Ser-133)-dependent manner.
- AKT (protein family) up-regulates Proliferation (phenotype) (indirect).
  Evidence (PMID 24743741; Homo sapiens): Activation of PDGFRα stimulates proliferation of PDGFRα(+) cells through PI3K-Akt and MEK2-MAPK signaling pathways, and aberrant accumulation of PDGFRα(+) cells was conspicuous in muscles of patients with both genetic and non-genetic muscle diseases.
  Evidence (PMID 16982699; Mus musculus): Protein kinase B (PKB/Akt) is an important modulator of insulin signaling, cell proliferation, and survival. Using small interfering RNA duplexes in nontransformed mammalian cells, we show that only Akt1 is essential for cell proliferation
- AKT (protein family) down-regulates BRAF by phosphorylation at Ser428 (GPQRERKsSSSSEDR), Thr440 (EDRNRMKtLGRRDSS), Ser364 (FGQRDRSsSAPNVHI).
  Evidence (PMID 10869359; Homo sapiens): We show that phosphorylation of b-raf by akt occurs at multiple residues within its amino terminal regulatory domain, at both the conserved and unique phosphorylation sites. Akt phosphorylated b-raf on s364 and s428 to inactivate its kinase activity b-raf contains three akt consensus sites, table i. One site, ser364 is conserved with c-raf;however, two sites, ser428 and thr439, are unique to b-raf
- AKT (protein family) up-regulates the activity of ELK1 by phosphorylation.
  Evidence (PMID 22085529; Homo sapiens): Both mitogen-activated protein kinase (MAPK)/extracellular-signal-regulated kinases (ERK) 1/2 and phosphatidylinositide-3-OH kinase (PI3K)/Akt pathways regulate activation of E-twenty-six (ETS)-like transcription factor 1 (Elk-1) in U138 glioblastoma cells. The phosphatidylinositide-3-OH kinase (PI3K)/Akt pathway was also involved in the Elk-1 activation. Activation of the Elk-1 led to an increased survival and a proliferative response with the EGF stimulation in the U138 glioblastoma cells.
- AKT (protein family) up-regulates the activity of mTORC1 (complex) by phosphorylation.
  Evidence (PMID 19593385; Mus musculus, 3T3-L1 cell): In examining the requirements for different Akt-mediated phosphorylation sites on TSC2, we find that only TSC2 mutants lacking all five previously identified Akt sites fully block insulin-stimulated mTORC1 signaling in reconstituted Tsc2 null cells, and this mutant also inhibits adipogenesis
  Evidence (PMID 20138985; Homo sapiens, muscle, skeletal muscle, myotube): Pras40 is an insulin-regulated inhibitor of the mtorc1 protein kinase. Insulin stimulates akt/pkb-mediated phosphorylation of pras40, which prevents its inhibition of mtorc1 in cells and in vitro. Phosphorylation of pras40 on thr246 by pkb/akt facilitates efficient phosphorylation of ser183 by mtorc1.
- AKT (protein family) up-regulates Survival (phenotype) (indirect).
  Evidence (PMID 16288293; Homo sapiens): Akt promotes both cell growth and cell survival by inactivating its downstream substrates including GSK3, BAD, FOXO and TSC2.
  Evidence (PMID 15526160; Homo sapiens, mast cell): c-Kit promotes survival via PI3-kinase-dependent activation of Akt and phosphorylation of Bad, a pro-apoptotic molecule, at S136 in vivo.
- PDPK1 (3-phosphoinositide-dependent protein kinase 1) up-regulates the activity of AKT (protein family) by phosphorylation at Thr308 (KDGATMKtFCGTPEY).
  Evidence (PMID 15718470; Homo sapiens): Akt/PKB activation requires the phosphorylation of Thr308 in the activation loop by the phosphoinositide-dependent kinase 1 (PDK1) and Ser473 within the carboxyl-terminal hydrophobic motif by an unknown kinase.
  Evidence (PMID 15743829; Homo sapiens): 3-phosphoinositide-dependent kinase 1 (PDK1) phosphorylates the activation loop of a number of protein serine/threonine kinases of the AGC kinase superfamily, including protein kinase B (PKB; also called Akt),
  Evidence (PMID 10226025; Rattus norvegicus, brain): Protein kinase B (PKB) is activated by phosphorylation of Thr308 and of Ser473. Thr308 is phosphorylated by the 3-phosphoinositide-dependent protein kinase-1 (PDK1) but the identity of the kinase that phosphorylates Ser473 (provisionally termed PDK2) is unknown.
  Evidence (PMID 9512493; Homo sapiens, muscle, skeletal muscle, myotube): The activation of PKBbeta and PKBamma by PDK11 was accompanied by the phosphorylation of the residues equivalent to Thr308 in PKBalpha, namely Thr309 (PKBbeta) and Thr305 (PKBgamma)
  Evidence (PMID 12808134; Mus musculus): Akt1 and akt2 are phosphorylated and activated by the protein kinase pdk1 at thr-308 or thr-309, respectively, in the activation t-loop, and further activation occurs through phosphorylation at ser-473 or ser-474, respectively. In this paper, we demonstrate that this is indeed the case, and report the purification and initial characterization of a 3 phosphoinositide-dependent protein kinase, pdk1, which activates pkb by phosphorylating it at thr308. Akt is directly phosphorylated and activated by pdk1. Akt/pkb activation requires the phosphorylation of thr308 in the activation loop by the phosphoinositide-dependent kinase 1 (pdk1).
- PDPK1 up-regulates AKT (protein family) by phosphorylation.
  Evidence (PMID 21798082; Homo sapiens): Positive feedback involves mtorc2, which phosphorylates akt at serine 473, a phosphorylation required for maximum activation of akt in addition to phosphorylation at threonine 308 by pdk1.
- PDPK1 destabilizes PDPK1 by phosphorylation at Ser241 (SKQARANsFVGTAQY).
  Evidence (PMID 12177059; in vitro): PDK1 kinase activity is negatively regulated by binding to 14-3-3 through the PDK1 autophosphorylation site Ser-241. PDK1 binds to 14-3-3 in vivo and in vitro through the residues surrounding the autophosphorylation site Ser-241 and that the association is achieved only when Ser-241 has been phosphorylated
- PDPK1 up-regulates the activity of PDPK1 by phosphorylation at Ser241 (SKQARANsFVGTAQY).
  Evidence (PMID 11481331; Homo sapiens): In terms of the modulation of PDK1 activity by reversible phosphorylation, five pS sites have been identified on PDK1 in vivo, but only one of these sites, Ser-241 in the activation loop of PDK1, is essential for activity. It seems likely that PDK1 autophosphorylates itself on this residue.
  Evidence (PMID 10455013; Homo sapiens): Pdk1 is itself phosphorylated in vivo and whether phosphorylation plays a role in regulating its activity/ phosphorylation of ser-241 is essential for the activity of 3-phosphoinositide-dependent protein kinase-1
- PDPK1 acts, with unknown effect, on PDPK1 by phosphorylation at Ser410 (GLPQRSGsNIEQYIH), Ser25 (VVLCSCPsPSMVRTQ), Ser396 (SSSSSSHsLSASDTG), Ser393 (MQVSSSSsSHSLSAS).
  Evidence (PMID 10455013; Homo sapiens): 3-phosphoinositide-dependent protein kinase-1 (pdk1) expressed in unstimulated 293 cells was phosphorylated at ser-25, ser-241, ser-393, ser-396 and ser-410 and the level of phosphorylation of each site was unaffected by stimulation with insulin-like growth factor-1. Mutation of ser-241 to ala abolished pdk1 activity, whereas mutation of the other phosphorylation sites individually to ala did not affect pdk1 activity
- PDPK1 up-regulates MEK1/2 (protein family) by phosphorylation.
  Evidence (PMID 15175348; Homo sapiens): The identified pdk1 phosphorylation sites in mek1 and mek2 are ser222 and ser226, respectively, and are known to be essential for full activation.
- PDPK1 up-regulates the activity of MEK1/2 (protein family) by phosphorylation.
  Evidence (PMID 15175348; Homo sapiens, HEK-293 cell): In vitro kinase assay revealed that the direct targets of pdk1 in the mapk pathway were the upstream mapk kinases mek1 and mek2. The identified pdk1 phosphorylation sites in mek1 and mek2 are ser222 and ser226, respectively, and are known to be essential for full activation
- JUN (Transcription factor Jun) up-regulates Proliferation (phenotype) (indirect).
  Evidence (PMID 9878062; Homo sapiens): Functional data suggest that c-Jun is not merely a target for activation by many of the extracellular stimuli, but that it plays a role in mediating the cellular response. In the case of growth control, three lines of evidence suggest that the transcription factor AP-1, which is composed of Fos–Jun and Jun–Jun dimers, mediates cell proliferation in response to external growth signals in the form of peptide growth factors.
- BRAF (Serine/threonine-protein kinase B-raf) down-regulates the activity of BRAF by phosphorylation at Ser467 (GQRIGSGsFGTVYKG), Ser465 (TVGQRIGsGSFGTVY), Ser614 (SHQFEQLsGSILWMA).
  Evidence (PMID 31929109; Homo sapiens): We previously identified that BRAFWT can autophosphorylate its P-loop (Ser-465/Ser-467) to inactivate itself in the absence of native substrate MEK
  Evidence (PMID 27345148; Homo sapiens, HEK-293T cell): The phosphorylation of S614 is mitogen inducible and the result of autophosphorylation. These data suggest that phosphorylation at this site is inhibitory, and part of the physiological shut-down mechanism of BRAF signalling.
- BRAF up-regulates the activity of MEK1/2 (protein family) by phosphorylation.
  Evidence (PMID 21900390; Homo sapiens): BRAFV600E has been shown to initiate thyroid follicular cell transformation. The BRAFV600E mutation disrupts the hydrophobic interaction, enabling the BRAF kinase to fold into a catalytically active formation, resulting in an almost 500-fold increase in kinase activity. Mutant BRAF can dimerize and activate MEK without Ras activation.
  Evidence (PMID 8413257; in vitro): Raf-1 phosphorylation of MEK activated it, as judged by its ability to stimulate the phosphorylation of myelin basic protein by glutathione S-transferase-ERK1.
  Evidence (PMID 8131746; Mus musculus): Activation of mek family kinases requires phosphorylation of two conserved ser/thr residueserine residues 218 and 222 of human mek1 are the primary sites for phosphorylation by c-raf.
- BRAF up-regulates MEK1/2 (protein family) by phosphorylation.
  Evidence (PMID 8668348; Homo sapiens): We show that, consequently, b-raf interacts with mek-1 and mek-2 with a better affinity than does c-raf-1, thus strengthening the notion that b-raf is a stronger mek activator than c-raf-l.
- BRAF up-regulates the activity of ERK1/2 (protein family) (indirect).
  Evidence (PMID 21900390; Homo sapiens): RAF, a cytoplasmic serine-threonine protein kinase, is a member of the RAS-RAF-MEK-ERK cell-signaling pathway [also known as the MAP kinase (MAPK) pathway], and it plays an essential role in mediating cellular differentiation, proliferation, senescence, and survival in response to extracellular cues. Raf phosphorylates and activates MAP-ERK kinase (MEK), which phosphorylates and activates extracellular signal-regulated kinase (ERK).
- ELK1 (ETS domain-containing protein Elk-1) up-regulates Cell_growth (phenotype) (indirect).
  Evidence (PMID 23426362; Homo sapiens): AR required ELK1 to up-regulate a major subset of its target genes that was strongly and primarily enriched for cell growth functions
- RASA1 (Ras GTPase-activating protein 1) down-regulates HRAS by binding.
  Evidence (PMID 9219684; Homo sapiens): The three-dimensional structure of the complex between human h-ras bound to guanosine diphosphate and the guanosine triphosphatase (gtpase)-activating domain of the human gtpase-activating protein p120gap (gap-334) in the presence of aluminum fluoride was solved at a resolution of 2.5 angstroms.
  Evidence (PMID 10394594; Homo sapiens): The Ras protein sits at the center of a many-tiered cascade of molecular interactions. Most of the proteins along this cascade are activated by phosphorylation, but Ras uses a bound guanine nucleotide to toggle between its on and off states. Ras hydrolyzes GTP to GDP fairly quickly, turning itself off, and a collection of GTPase-activating proteins (GAPs) speed up the processthe complex between human h-ras bound to guanosine diphosphate and the guanosine triphosphatase (gtpase)-activating domain of the human gtpase-activating protein p120gap (gap-334) in the presence of aluminum fluoride was solved.
- CBL (E3 ubiquitin-protein ligase CBL) destabilizes EGFR by ubiquitination.
  Evidence (PMID 20332299; Homo sapiens): Ligand binding to EGFR also leads to rapid internalization and proteosomal/lysosomal degradation of the receptors. This process results in a dramatic downregulation of both total and cell surface receptors. EGF-induced degradation of EGFR is thought to be initiated by phosphorylation of tyrosine 1045 of the receptor followed by binding of Cbl adaptor proteins and ubiquitination of the receptor. Internalized EGFR is transported to early endosomes where receptor-ligand complexes are sorted for either degradation or recycling to the cell surface.
- CBL down-regulates PIK3R1 by ubiquitination.
  Evidence (PMID 11526404; Homo sapiens, T-lymphocyte): Cbl-b, a ring-type e3 ubiquitin protein ligase, is implicated in setting the threshold of t lymphocyte activation. The p85 regulatory subunit of phosphatidylinositol 3 kinase (pi3k) was identified as a substrate for cbl-b. We have shown that cbl-b negatively regulated p85 in a proteolysis-independent manner.
- PIK3R1 (Phosphatidylinositol 3-kinase regulatory subunit alpha) up-regulates the activity of PIK3CA by binding.
  Evidence (PMID 14665640; Chlorocebus aethiops, COS cell): Signal transduction pathways triggered by Tie2 have been extensively examined. Tyr-1101of Tie2 directly associates in a phosphotyrosine (pTyr)-dependent manner with the p85 regulatory subunit of phosphatidylinositol (PI) 3-kinase, which in turn activate PI 3-kinase, leading to cell motility and survival
- PIK3R1 up-regulates the quantity of PIP3 (small molecule) (indirect).
  Evidence (PMID 21798082; Rattus norvegicus): Phosphorylated irs then acts as docking site to recruit and activate phosphatidylinositol-3-kinase (pi3k) which phosphorylates membrane phospholipids, generating phosphoinositide-3,4,5-triphosphate (pip3) from phosphoinositide-4,5-biphosphate. (pip2).
- GRB2 (Growth factor receptor-bound protein 2) up-regulates CBL by relocalization.
  Evidence (PMID 11823423; Homo sapiens; GRB2 is an adapter protein that provides a critical link between cell surface growth factor receptors and the Ras signaling pathway.): The underlying mechanism seems to involve recruitment of a grb2 c-cbl complex to grb2-specific docking sites of egfr, and concurrent acceleration of receptor ubiquitylation and desensitization.
- GRB2 up-regulates the activity of SOS1 by relocalization.
  Evidence (PMID 10570290; Homo sapiens, U-937 cell; GRB2 associated guanine nucleotide exchange factor Sos activates Ras through the exchange of GDP for GTP): Grb2 binds and activates sos, which then activates ras, and this activates p110 independently of p85.
  Evidence (PMID 8479541; Homo sapiens; GRB2 associated guanine nucleotide exchange factor Sos activates Ras through the exchange of GDP for GTP): Furthermore, our results indicate that the interaction domains of sos1 and grb2 have evolved so as to bind ligands not with maximal strength but with specificities and affinities that maintain cooperativity. Grb2 binds and activates sos, which then activates ras, and this activates p110 independently of p85.
  Evidence (PMID 23452850; Mus musculus, embryonic cell line; GRB2 associated guanine nucleotide exchange factor Sos activates Ras through the exchange of GDP for GTP): Interaction domains of sos1/grb2 are finely tuned for cooperative control of embryonic stem cell fate.
- mTORC1 (complex: MTOR, RPTOR, DEPTOR, AKT1S1, MLST8) up-regulates Proliferation (phenotype) (indirect).
  Evidence (PMID 15829723; Homo sapiens, skeletal muscle): Phosphorylation of mTOR by Akt leads to mTOR activation (40, 52) and the subsequent activation of p70S6K (47). This latter event has great potential importance for the promotion of muscle growth by the IGF-I/Akt/mTOR pathway, because p70S6k is a potent stimulator of protein synthesis that can be activated by increases in muscle contraction
  Evidence (PMID 20508131; Homo sapiens, HEK-293 cell): The mammalian target of rapamycin complex 1 (mTORC1) integrates mitogen and nutrient signals to control cell proliferation and cell size.
- mTORC1 (complex) up-regulates the activity of mTORC1 (complex) by phosphorylation.
  Evidence (PMID 18372248; Mus musculus, NIH-3T3 cell): We propose that after mtorc1 kinase activation by upstream regulators, pras40 is phosphorylated directly by mtor, thus contributing to the relief of pras40-mediated substrate competition. We also find that mutation of ser-221 to ala increases the inhibitory activity of pras40 toward mtorc1.
- mTORC1 (complex) up-regulates Cell_growth (phenotype) (indirect).
  Evidence (PMID 23863160; Homo sapiens): Cellular energy and nutrient status will dictate whether mTORC1 takes over and drives cell growth or conversely whether AMPK becomes active once again to drive consecutive waves of autophagy thorough ULK1.
- SOS1 (Son of sevenless homolog 1) up-regulates the activity of HRAS as a guanine nucleotide exchange factor.
  Evidence (PMID 23132018; Homo sapiens): The enhancement of H-Ras GTP levels induced by oncogenic K-Ras was abrogated when the expression of endogenous Sos was suppressed, implicating Sos as an essential intermediate in the cross talk between oncogenic K-Ras and WT H-Ras.
- SOS1 up-regulates KRAS as a guanine nucleotide exchange factor.
  Evidence (PMID 25624485; Homo sapiens; Ras proteins bind GDP/GTP and possess intrinsic GTPase activity.): Because the KRAS-GDP to KRAS-GTP transition catalyzed by the GEF, son of sevenless 1 (SOS1), represents the rate-limiting step for nucleotide exchange, disrupting the activating SOS1/KRAS protein interaction has also been the focus of drug development efforts
- ERK1/2 (protein family: MAPK3, MAPK1) down-regulates EGFR by phosphorylation at Thr693 (RELVEPLtPSGEAPN).
  Evidence (PMID 10816576; Homo sapiens): It is likely that the map2 and ert kinases account for the phosphorylation of the egf receptor at thr669 (egf receptor (krel veplt669psgeapnqallr)) observed in cultured cells.Phosphorylation at ser-695 is partial and occurs only if thr-693 is phosphorylated. Phosphorylation at thr-678 and thr-693 by prkd1 inhibits egf-induced mapk8/jnk1 activation.
- ERK1/2 (protein family) down-regulates BRAF by phosphorylation at Thr401 (STTGLSAtPPASLPG).
  Evidence (PMID 21135229; Homo sapiens): We show that b-raf is a calcineurin substrate;among calcineurin target residues on b-raf is t401, a site of negative feedback phosphorylation by erk1/2. Blocking calcineurin activity in _ cells prevents dephosphorylation of b-raf t401 and decreases b-raf and erk1/2 activities.
- ERK1/2 (protein family) up-regulates the activity of JUN by phosphorylation.
  Evidence (PMID 23616010; Homo sapiens, SW-620 cell): The results revealed that PAR2-AP and FVIIa could upregulate c-Jun expression and c-Jun phosphorylation in SW620 cells in a time-dependent manner. The effect of FVIIa was significantly blocked by anti-TF and anti-PAR2 antibodies. Protein kinase C_ (PKC_) inhibitor safingol and extracellular signal-regulated kinase 1 and 2 (ERK1/2) inhibitor U0126 abrogated the activation of c-Jun
  Evidence (PMID 12509763; Homo sapiens, lung cancer cell line): Substrates for ERK1/2 include nuclear proteins such as C-JUN, this leads to activation of the AP-1 transcription factor, which is made up of FOS-JUN heterodimers.
- ERK1/2 (protein family) up-regulates Survival (phenotype) (indirect).
  Evidence (PMID 15526160; Homo sapiens, mast cell): Numerous studies have implicated the critical importance of the Ras/Erk pathway in cell division and survival
  Evidence (PMID 11602185; Homo sapiens, monocyte, skeletal muscle): The GM-CSF promoted cell survival and proliferation correlated with MEK-1 dependent ERK1/2, Elk-1 and CREB phosphorylation and Egr-1, c-Fos expression as well as with increased STAT-5, AP-1, c-Myb and NF-kappaB DNA-binding.
- ERK1/2 (protein family) up-regulates ELK1 by phosphorylation at Ser383 (IHFWSTLsPIAPRSP), Ser324 (RDLELPLsPSLLGGP), Thr336 (GGPGPERtPGSGSGS), Ser389 (LSPIAPRsPAKLSFQ), Ser422 (LSTPVVLsPGPQKP).
  Evidence (PMID 7618106; Homo sapiens): The tcf protein elk-1 is phosphorylated by the jnk and erk groups of mitogen-activated protein (map) kinases causing increased dna binding, ternary complex formation, and transcriptional activation
  Evidence (PMID 7889942; Homo sapiens): Erki phosphorylates five c-terminal sites in elk-i (s324, t336, s383, s389 and s422) with varying degrees of efficiency.
- ERK1/2 (protein family) acts, with unknown effect, on mTORC1 (complex) by phosphorylation.
  Evidence (PMID 21071439; Homo sapiens; inferred from 70% family members): We found three proline-directed residues within raptor, ser(8), ser(696), and ser(863), which are directly phosphorylated by erk1/2. Expression of phosphorylation-deficient alleles of raptor revealed that phosphorylation of these sites by erk1/2 normally promotes mtorc1 activity and signaling to downstream substrates, such as 4e-bp1.
- ERK1/2 (protein family) up-regulates Proliferation (phenotype) (indirect).
  Evidence (PMID 11602185; Homo sapiens, monocyte, skeletal muscle): The GM-CSF promoted cell survival and proliferation correlated with MEK-1 dependent ERK1/2, Elk-1 and CREB phosphorylation and Egr-1, c-Fos expression as well as with increased STAT-5, AP-1, c-Myb and NF-kappaB DNA-binding.
  Evidence (PMID 24743741; Homo sapiens): Activation of PDGFRα stimulates proliferation of PDGFRα(+) cells through PI3K-Akt and MEK2-MAPK signaling pathways, and aberrant accumulation of PDGFRα(+) cells was conspicuous in muscles of patients with both genetic and non-genetic muscle diseases.
  Evidence (PMID 20219869; Mus musculus): Furthermore, stimulation of myoblasts with CCL2, CCL3, or CCL4 was sufficient to induce phosphorylation and activation of ERK1/2. This outcome may be functionally important because ERK1/2 activation is a component of the pathway through which many mitogenic growth factors can stimulate cell proliferation.
  Evidence (PMID 19819937; Homo sapiens): In addition to the JAK2–STAT5 pathway, the Ras GTPase–extracellular signal-regulated kinase (Ras–ERK) pathway has also been implicated in signaling of IL-5 and is important for IL-5-dependent cell survival, proliferation and differentiation of eosinophils.
  Evidence (PMID 20219869; Homo sapiens, skeletal muscle): ERK1/2 activation is a component of the pathway through which many mitogenic growth factors can stimulate cell proliferation
- ERK1/2 (protein family) up-regulates the activity of ELK1 by phosphorylation.
  Evidence (PMID 23616010; Homo sapiens): Erk also undergoes rapid translocation into the nucleus, where it phosphorylates and activates a variety of transcription factor targets, including sp1, e2f, elk-1, and ap1.
- ERK1/2 (protein family) down-regulates the activity of BRAF by phosphorylation at Ser151 (VARSNPKsPQKPIVR).
  Evidence (PMID 21478863; Homo sapiens, melanoma cell): We show that overactivation of the MAPK pathway, induced by the oncogenic Ras in melanoma, induces constitutive phosphorylation of BRAF on Ser151 by ERK, which inhibits NRAS-BRAF interaction
- ERK1/2 (protein family) down-regulates the activity of SOS1 by phosphorylation at Ser1197 (KAYSPRYsISDRTSI), Ser1132 (TLPHGPRsASVSSIS), Ser1167 (ESAPAESsPSKIMSK).
  Evidence (PMID 20724475; Homo sapiens, lung, breast): ERK activation was sufficient for the SOS1 phosphorylation and resulting inhibition of EGF-induced Ras activation. This result also showed that SOS1 could be phosphorylated by ERK in the absence of association with EGFR at the plasma membrane, which is a phosphotyrosine-dependent process.
  Evidence (PMID 8816480; Chlorocebus aethiops, COS cell): In this report, we describe the identification of five map kinase sites (s-1137, s-1167, s-1178, s-1193, and s-1197) on hsos1Replacing the MAP kinase phosphorylation sites with alanine residues results in an increase in the binding affinity of Grb2 to hSos1
- ERK1/2 (protein family) down-regulates the activity of MEK1/2 (protein family) by phosphorylation.
  Evidence (PMID 10567369; Homo sapiens, HEK-293 cell): An ERK2-binding site at the N terminus of MEK1 was reported to mediate their stable association. We examined the importance of this binding site in the feedback phosphorylation of mek1 on thr(292) and thr(386) by erk2
  Evidence (PMID 14993270; Chlorocebus aethiops, COS cell): We propose that activation of erk during adhesion creates a feedback system in which erk phosphorylates mek1 on t292, and this in turn blocks additional s298 phosphorylation in response to integrin signaling.
- ERK1/2 (protein family) down-regulates SOS1 by phosphorylation at Ser1193 (QPTSKAYsPRYSISD), Ser1178 (IMSKHLDsPPAIPPR).
  Evidence (PMID 20724475; Homo sapiens): ERK activation was sufficient for the SOS1 phosphorylation and resulting inhibition of EGF-induced Ras activation. This result also showed that SOS1 could be phosphorylated by ERK in the absence of association with EGFR at the plasma membrane, which is a phosphotyrosine-dependent process.
- MEK1/2 (protein family: MAP2K2, MAP2K1) up-regulates the activity of ERK1/2 (protein family) by phosphorylation.
  Evidence (PMID 11730323; Mus musculus): Raf proteins have been shown to phosphorylate and activate MAPKKs (MAP kinase kinases) called MEKs (MAPK or ERK kinases) which in turn phosphorylate and activate MAPKs (MAP kinases) called ERKs
- MEK1/2 (protein family) down-regulates MEK1/2 (protein family) (indirect).
  Evidence (PMID 18481201; Homo sapiens): Pd98059, a specific inhibitor of mek in addition, immunoblot and immunostaining analysis revealed that phosphorylation of erk was increased by treatment with sb203580;whereas pd98059 increased the phosphorylation of p38, which implies a seesaw-like balance between erk and p38 phosphorylation.
- MEK1/2 (protein family) up-regulates ERK1/2 (protein family) by phosphorylation.
  Evidence (PMID 11971971; Homo sapiens): Mapk1 is phosphorylated by map2k1/mek1 and map2k2/mek2 on thr-185 and tyr-187 in response to external stimuli like insulin or ngf. Both phosphorylations are required for activity.

Genes: AKT1, AKT1S1, AKT2, AKT3, BRAF, CBL, CREB1, DEPTOR, EGF, EGFR, ELK1, GRB2, HRAS, JUN, KRAS, MAP2K1, MAP2K2, MAPK1, MAPK3, MLST8, MTOR, NF1, PDPK1, PIK3CA, PIK3R1, PTEN, RASA1, RPTOR, SOS1

Pathway: Glioblastoma Multiforme
SIGNOR pathway: SIGNOR-GBMView

Glioblastoma Multiforme (GBM) is one of the most common and aggresive type of brain cancers. Ninetyseven percent of tumors belong to the 'classical' subtype, and carry extra copies of the epidermal growth factor receptor (EGFR) gene, and most have higher than normal expression of epidermal growth factor receptor (EGFR), whereas the gene TP53, which is often mutated in glioblastoma, is rarely mutated in this subtype. Downstream signaling of many RTKs, including EGFR, lead to activation of the PI3K/AKT/mTOR and RAS/RAF/MAPK secondary messenger systems. Dysregulation of these intracellular signaling pathways often occurs in GBM.PTEN is an endogenous inhibitor of PI3K and RAS, and it is often lost or mutated in GBM. Other signaling molecules in the PI3K and RAS pathways are also commonly mutated in GBM. These alterations further contribute to inappropriate P13K and RAS activity in GBM.